# N-Formimino-L-aspartate
KEGG compound C03409
Also called: N-Formimidoyl-L-aspartate

## Properties
* Formula: C5H8N2O4
* Exact mass: 160.0484
* Mol weight: 160.13

## Reactions
* N-Formimino-L-aspartate + H2O <=> N-Formyl-L-aspartate + Ammonia (R03188, EC 3.5.3.5)
* N-Formimino-L-aspartate <=> 4-Imidazolone-5-acetate + H2O (R04214, EC 3.5.2.-)

## Pathways
* Histidine metabolism (map00340)
* Metabolic pathways (map01100)

## Cross-references
* PubChem: 6238
* ChEBI: 48427
* PDB-CCD: NFQ[PDBj]
* J-GLOBAL: J2.742.121K
